MMP15 (Homo sapiens): relations recorded in Comparative Toxicogenomics Database

MMP15 is affected by 17beta-estradiol [PMID 15072547]; Aflatoxin B2 alpha [PMID 30157460]; Arsenic [PMID 21291286]; FR900359 [PMID 37730182]; N(alpha)-methyl-L-tryptophan [PMID 31054353]; Selenium [PMID 17390030]; acrylamide [PMID 32763439]; afimoxifene [PMID 15072547]; aflatoxin B1 [PMID 28458013, 30157460]; aldehyde [PMID 25014914]; all-trans-retinoic acid [PMID 20488242, 23724009]; atrazine [PMID 18585445]; benzo[a]pyrene [PMID 27901495, 30157460]; bisphenol A [PMID 31601247]; butanal [PMID 26079696]; caffeine [PMID 35688186]; cisplatin [PMID 12066199, 27392435]; copper(II) oxide [PMID 25470785]; copper(II) sulfate [PMID 19549813]; diazinon [PMID 22964155]; doxorubicin [PMID 29803840]; fulvestrant [PMID 15072547]; genistein [PMID 15754008]; hydroquinone [PMID 15452088]; methotrexate [PMID 21678067].
MMP15 is affected by niclosamide [PMID 36318118]; pentanal [PMID 26079696]; propanal [PMID 26079696]; sodium arsenite [PMID 34032870, 35314868]; sunitinib [PMID 31533062]; testosterone [PMID 33359661]; valproic acid [PMID 29154799].